Left side:
- L-alaninamide [L-alaninamide(1+)]: CHEBI:74169; formula C3H9N2O, charge 1; SMILES C[C@H]([NH3+])C(N)=O
- H2O [water]: CHEBI:15377; formula H2O, charge 0; SMILES O
Right side:
- L-alanine [L-alanine zwitterion]: CHEBI:57972; formula C3H7NO2, charge 0; SMILES C[C@H]([NH3+])C(=O)[O-]
- NH4(+) [ammonium]: CHEBI:28938; formula H4N, charge 1; SMILES [NH4+]
Reaction SMILES (left to right): C[C@H]([NH3+])C(N)=O.[H]O[H]>>C[C@H]([NH3+])C(=O)[O-].[H][N+]([H])([H])[H]
Status: approved, chemically balanced.

Literature: PMID:15066172

These participants make up RHEA:37231: L-alaninamide + H2O = L-alanine + NH4(+)
Specific form of: a monocarboxylic acid amide + H2O = a monocarboxylate + NH4(+) (RHEA:12020)
